Synthesis and metabolic pathway of melatonin (Melatonin (MLT) synthesis is triggered by light via the retina-SCN-pineal pathway
Melatonin: a natural guardian in cancer treatment. Yurou Cao, et al. Front Pharmacol. 2025;16(NA). PMC12314884, F1

Synthesis and metabolic pathway of melatonin (Melatonin (MLT) synthesis is triggered by light via the retina-SCN-pineal pathway. Tryptophan converts to MLT through enzymatic steps, then enters blood and CSF, metabolizing into AMK/AFMK in the liver). Created in BioRender. cao, y. (2025) https://BioRender.com/p10x701
